EC 2.8.3.1: propionate CoA-transferase (BRENDA)
BRENDA pathways: CO2 fixation in Crenarchaeota; alanine metabolism; butanoate fermentation; citric acid cycle; glutamate and glutamine metabolism; propanol degradation
KEGG pathways: Butanoate metabolism; Microbial metabolism in diverse environments; Propanoate metabolism; Pyruvate metabolism
MetaCyc pathways: (S)-lactate fermentation to propanoate, acetate and hydrogen; 1,2-propanediol biosynthesis from lactate (engineered); 4-aminobutanoate degradation V; L-glutamate degradation V (via hydroxyglutarate); L-glutamate degradation XI (reductive Stickland reaction); TCA cycle VII (acetate-producers); acetate formation from acetyl-CoA (succinate); acetoacetate degradation (to acetyl CoA); acetyl-CoA fermentation to butanoate; anaerobic energy metabolism (invertebrates, mitochondrial); conversion of succinate to propanoate; crotonate fermentation (to acetate and cyclohexane carboxylate); gallate degradation III (anaerobic); propanoate fermentation to 2-methylbutanoate; pyruvate fermentation to acetone; pyruvate fermentation to propanoate I; pyruvate fermentation to propanoate II (acrylate pathway); succinate fermentation to butanoate

Protein in Anaerotignum propionicum: studied in [Schweiger 1984, Selmer 2002, Rajashekhara 2006, Yang 2010, Jung 2010, Han 2011, Park 2013]; pct (Q9L3F7) [Sode 2008]
Natural substrates and products in Anaerotignum propionicum: acetyl-CoA + propanoate -> acetate + propanoyl-CoA (reaction of (S)-alanine fermentation pathway) [Schweiger 1984]; acetyl-CoA + propionate -> acetate + propanoyl-CoA [Rajashekhara 2006]; acetyl-CoA + propanoate -> acetate + propanoyl-CoA (propionate is contained in various fermented foods, is used as an antimicrobial food additive, accumulation of propionate in the blood is caused by propionic acidemia) [Sode 2008]; The wild-type Pct is not able to efficiently convert lactate to lactyl-CoA [Yang 2010]; acetyl-CoA + propanoate -> acetate + propanoyl-CoA [Han 2011, Park 2013]
Substrates and products in Anaerotignum propionicum: acetyl-CoA + acrylate -> acetate + acryloyl-CoA [Schweiger 1984]; acetyl-CoA + butanoate -> acetate + butanoyl-CoA [Schweiger 1984]; acetyl-CoA + lactate -> pyruvate + acetate + CoA ((R)-lactate preferred over (S)-lactate) [Schweiger 1984]; acetyl-CoA + oxaloacetate -> acetate + oxaloacetyl-CoA [Schweiger 1984]; acetyl-CoA + propanoate <=> acetate + propanoyl-CoA (best substrate) [Schweiger 1984]; acetyl-CoA + propanoate <=> acetate + propanoyl-CoA (specific for monocarboxylic acids) [Schweiger 1984]; (R)-lactate + propionyl-CoA <=> propionate + (R)-lactoyl-CoA [Selmer 2002]; acetyl-CoA + butyrate -> acetate + butanoyl-CoA (low activity) [Rajashekhara 2006]; valerate is no substrate [Rajashekhara 2006]; acetyl-CoA + propanoate -> acetate + propanoyl-CoA [Sode 2008]; acetyl-CoA + 2-hydroxybutyrate -> acetate + 2-hydroxybutyryl-CoA [Han 2011]; acetyl-CoA + 3-hydroxybutyrate -> acetate + 3-hydroxybutyryl-CoA [Han 2011]; acetyl-CoA + 3-hydroxypropionate -> acetate + 3-hydroxypropionyl-CoA [Han 2011]; acetyl-CoA + 3-mercaptopropionate -> acetate + 3-mercaptopropionyl-CoA [Han 2011]; acetyl-CoA + 2-hydroxybutanoate -> acetate + 2-hydroxybutyryl-CoA [Park 2013]
Cofactors in Anaerotignum propionicum: acetyl-CoA [Rajashekhara 2006]
Activators (+) in Anaerotignum propionicum: propionate (increase in propionate concentration lead to increase of enzyme amount) [Sode 2008]
Inhibitors (-) in Anaerotignum propionicum: (R)-lactate (33% inhibition at 11 mM) [Schweiger 1984]; (S)-lactate (54% inhibition at 11 mM) [Schweiger 1984]; Acrylate (43% inhibition at 11 mM) [Schweiger 1984]; Butyrate (72% inhibition at 11 mM) [Schweiger 1984]; propionate (80% inhibition at 11 mM) [Schweiger 1984]; hydroxylamine (rapid and irreversible inactivation) [Selmer 2002]; Sodium borohydride (rapid and irreversible inactivation) [Selmer 2002]
KM in Anaerotignum propionicum: 0.36 mM for propionate (pH 7.0, 25°C) [Rajashekhara 2006]; 0.035 mM for propionate [Sode 2008]
kcat in Anaerotignum propionicum: 14.2 s-1 for propionate (pH 7.0, 25°C) [Rajashekhara 2006]
Specific activity in Anaerotignum propionicum: 157 µmol/min/mg [Schweiger 1984]; 85 µmol/min/mg [Selmer 2002]; development of propionate-detection systems, overview [Rajashekhara 2006]; 0.34 µmol/min/mg (substrate propionate) [Rajashekhara 2006]
Variants in Anaerotignum propionicum: construction of an engineered enzyme mutant, Pct540, for the generation of poly(3-hydroxybutyrate-co-lactate) and lactyl-CoA endogenously, random mutagenesis, overview. Method optimization and molecular weight of synthesized polymers, overview [Yang 2010]; V193A (the Pct540 mutant contains the V193A mutation, and four silent nucleotide exchanges of T78C, T669C, A1125G, T1158C) [Jung 2010]
Subunits in Anaerotignum propionicum: tetramer (4 * 67000, SDS-PAGE) [Schweiger 1984]; x * 60000, SDS-PAGE [Selmer 2002]
Molecular weight in Anaerotignum propionicum: 67000 Da (4 * 67000, SDS-PAGE) [Schweiger 1984]; 224000 Da (gel filtration) [Schweiger 1984]; 60000 Da (x * 60000, SDS-PAGE) [Selmer 2002]
pH optimum in Anaerotignum propionicum: 7 (assay at) [Rajashekhara 2006]
pH range in Anaerotignum propionicum: 6.5-8 (over 90% of maximal activity within this range) [Rajashekhara 2006]
Temperature optimum in Anaerotignum propionicum: 25 °C (assay at) [Rajashekhara 2006]
Temperature range in Anaerotignum propionicum: 25-40 °C (over 90% of maximal activity within this range) [Rajashekhara 2006]
Storage in Anaerotignum propionicum: 4°C, in saturated ammonium sulfate, several months [Schweiger 1984]; 4°C, for at least 1 month without loss of activity [Sode 2008]
Cloning in Anaerotignum propionicum: coexpression of the engineered mutant Pct540 from Clostridium propionicum in Escherichia coli strain XL-1 Blue with engineered Pseudomonas sp. MBEL 6-19 polyhydroxyalkanoate synthase 1 mutant, i.e. PhaC1Ps6-19. The expressed wild-type Pct is not able to efficiently convert lactate to lactyl-CoA and exerts an inhibitory effect on cell growth [Yang 2010]; coexpression of the engineered mutant Pct540 from Clostridium propionicum in the engineered Escherichia coli strain JLX7 with engineered Pseudomonas sp. MBEL 6-19 polyhydroxyalkanoate synthase 1 mutant, i.e. PhaC1Ps6-19, production of polylactic acid, flux response analysis, overview. The engineered Escherichia coli strain exerts several knocked out genes, overview [Jung 2010]; expressed in Escherichia coli XL1-Blue cells [Park 2013]
Purification in Anaerotignum propionicum: homogeneity [Schweiger 1984]
Application in Anaerotignum propionicum: biotechnology (establishing of an on-site monitoring of volatile fatty acids VFA, such as propionate, biosensing system using recombinant propionate CoA transferase and recombinant acyl-CoA oxidase, this system produces hydrogen peroxide in the presence of acetyl-CoA, oxygen, and VFA substrates, which can be quantified by colorimetric methods using peroxidase and dye reagents, e.g., 4-aminobenzoic acid plus 4-aminoantipyrine, overview) [Rajashekhara 2006]; analysis (amperometric propionate sensor) [Sode 2008]; biotechnology (propionate-biosensor, using propionate coenzyme A transferase from Clostridium propionicum and short-chain acyl-CoA oxidase from Arabidopsis thaliana as enzyme electrodes) [Sode 2008]; synthesis (engineered mutant Pct, coexpressed with an engineered Pseudomonas sp. MBEL 6-19 polyhydroxyalkanoate synthase 1, is able to produce poly(3-hydroxybutyrate-co-lactate) copolymers having 9-64 mol% of lactate. Polylactic acid might be a good alternative to petroleum-based plastic as it possesses several desirable properties such as biodegradability, biocompatibility, compostability, and low toxicity to humans) [Yang 2010]; synthesis (in an engineered Escherichia coli strain JLX7, the engineered enzyme mutant Pct540, coexpressed with an engineered Pseudomonas sp. MBEL 6-19 polyhydroxyalkanoate synthase 1, is able to effectively produce polylactic acid, a promising biomass-derived polymer, overview) [Jung 2010]
Names used in Anaerotignum propionicum: PCT [Rajashekhara 2006, Sode 2008, Yang 2010, Jung 2010, Han 2011, Park 2013]; propionate CoA transferase [Rajashekhara 2006, Yang 2010, Jung 2010]; propionate coenzyme A transferase [Rajashekhara 2006, Sode 2008, Han 2011]; coenzyme-A transferase [Sode 2008]; propionate coenzyme A CoA transferase [Sode 2008]; propionate coenzyme-A transferase [Sode 2008]; propionyl-CoA transferase [Park 2013]

Protein in Cupriavidus necator: studied in [Lindenkamp 2012, Yang 2012, Volodina 2014]
Natural substrates and products in Cupriavidus necator: acetate + propanoyl-CoA -> acetyl-CoA + propanoate [Lindenkamp 2012]; acetyl-CoA + propanoate -> acetate + propanoyl-CoA [Yang 2012]; acetyl-CoA + propanoate -> acetate + propanoyl-CoA (100% activity) [Volodina 2014]
Substrates and products in Cupriavidus necator: 3-hydroxybutyrate + acetyl-CoA -> acetate + 3-hydroxybutanoyl-CoA (75% activity compared to propionate) [Lindenkamp 2012]; 3-hydroxypropanoate + acetyl-CoA -> acetate + 3-hydroxypropanoyl-CoA (80% activity compared to propionate) [Lindenkamp 2012]; 4-hydroxybutyrate + acetyl-CoA -> acetate + 4-hydroxybutanoyl-CoA (19% activity compared to propionate) [Lindenkamp 2012]; acrylate + acrylyl-CoA -> acetate + propionyl-CoA (69% activity compared to propionate) [Lindenkamp 2012]; butyrate + acetyl-CoA -> acetate + butyryl-CoA (28% activity compared to propionate) [Lindenkamp 2012]; crotonate + acetyl-CoA -> acetate + crotonyl-CoA (28% activity compared to propionate) [Lindenkamp 2012]; lactate + acetyl-CoA -> acetate + lactoyl-CoA (36% activity compared to propionate) [Lindenkamp 2012]; propionate + acetyl-CoA -> acetate + propionyl-CoA (propionate is the best substrate, 100% activity) [Lindenkamp 2012]; succinate + acetyl-CoA -> acetate + succinyl-CoA (48% activity compared to propionate) [Lindenkamp 2012]; 3-hydroxybutyryl-CoA + propanoate -> ? (highest rate of reaction with 3-hydroxybutyryl-CoA (100% activity)) [Volodina 2014]; acetyl-CoA + 3-hydroxybutyrate -> acetate + 3-hydroxybutyryl-CoA [Volodina 2014]; acetyl-CoA + 3-hydroxypropanoate -> acetate + 3-hydroxypropanoyl-CoA [Volodina 2014]; acetyl-CoA + 4-hydroxybutyrate -> acetate + 4-hydroxybutyryl-CoA [Volodina 2014]; acetyl-CoA + acetoacetate -> acetate + acetoacetyl-CoA [Volodina 2014]; acetyl-CoA + acrylate -> acetate + acryloyl-CoA [Volodina 2014]; acetyl-CoA + butyrate -> acetate + butyryl-CoA [Volodina 2014]; acetyl-CoA + chloropropionate -> acetate + chloropropionyl-CoA [Volodina 2014]; acetyl-CoA + crotonate -> acetate + crotonoyl-CoA [Volodina 2014]; acetyl-CoA + glycolate -> acetate + glycolyl-CoA (no activity at 1 mM and 1% activity at 20 mM compared to propanoate) [Volodina 2014]; acetyl-CoA + hexanoate -> acetate + hexanoyl-CoA (4% activity at 1 mM and 21% activity at 20 mM compared to propanoate) [Volodina 2014]; acetyl-CoA + isobutyrate -> acetate + isobutyryl-CoA (isobutyrate is preferentially used as CoA acceptor (34% activity at 1n mM and 100% activity at 20 mM compared to propanoate)) [Volodina 2014]; acetyl-CoA + isovalerate -> acetate + isovaleryl-CoA (2% activity at 1 mM and 6% activity at 20 mM compared to propanoate) [Volodina 2014]; acetyl-CoA + lactate -> acetate + lactoyl-CoA [Volodina 2014]; acetyl-CoA + octanoate -> acetate + octanoyl-CoA (8% activity at 1 mM and 35% activity at 20 mM compared to propanoate) [Volodina 2014]
Substrates and products in Cupriavidus necator: acetyl-CoA + succinate -> acetate + succinoyl-CoA [Volodina 2014]; acetyl-CoA + trans-2,3-octenoate -> acetate + trans-2,3-octenoyl-CoA (1% activity at 1 mM and 5% activity at 20 mM compared to propanoate) [Volodina 2014]; acetyl-CoA + trans-2,3-pentenoate -> acetate + trans-2,3-pentenoyl-CoA (5% activity at 1 mM and 34% activity at 20 mM compared to propanoate) [Volodina 2014]; acetyl-CoA + valerate -> acetate + valeryl-CoA (14% activity at 1 mM and 41% activity at 20 mM compared to propanoate) [Volodina 2014]; butyryl-CoA + propanoate -> ? (2% activity compared to 3-hydroxybutyryl-CoA) [Volodina 2014]; crotonyl-CoA + propanoate -> ? (2% activity compared to 3-hydroxybutyryl-CoA) [Volodina 2014]; isobutyryl-CoA + propanoate -> ? (6% activity compared to 3-hydroxybutyryl-CoA) [Volodina 2014]; no activity with acetyl-CoA and formiate, acetoacetate, bromopropionate, glycine, pyruvate, 2-hydroxybutyrate, malonate, fumarate, itaconate, beta-alanine, gamma-aminobutyrate, levulate, glutarate or adipate as potential CoA acceptor. No activity with isovaleryl-CoA as CoA donor [Volodina 2014]; propionyl-CoA + propanoate -> ? (27% activity compared to 3-hydroxybutyryl-CoA) [Volodina 2014]; succinyl-CoA + propanoate -> ? (1% activity compared to 3-hydroxybutyryl-CoA) [Volodina 2014]; valeryl-CoA + propanoate -> ? (3% activity compared to 3-hydroxybutyryl-CoA) [Volodina 2014]
KM in Cupriavidus necator: 0.3 mM for propionyl-CoA (at pH 7.4 and 30°C) [Volodina 2014]; 0.6 mM for acetyl-CoA (at pH 7.4 and 30°C) [Volodina 2014]; 4.5 mM for acetate (at pH 7.4 and 30°C) [Volodina 2014]; 4.5 mM for 3-hydroxybutyrate (at pH 7.4 and 30°C) [Volodina 2014]
Variants in Cupriavidus necator: E342Q (the mutant shows 10% of wild type activity) [Volodina 2014]
Subunits in Cupriavidus necator: homotetramer (4 * 64000, SDS-PAGE) [Lindenkamp 2012]; homotetramer (4 * 57000, calculated from amino acid sequence) [Lindenkamp 2012]
Molecular weight in Cupriavidus necator: 57000 Da (4 * 57000, calculated from amino acid sequence) [Lindenkamp 2012]; 64000 Da (4 * 64000, SDS-PAGE) [Lindenkamp 2012]; 228000 Da (gel filtration) [Lindenkamp 2012]
Cloning in Cupriavidus necator: expressed in Escherichia coli BL21(DE3) cells [Lindenkamp 2012]; expressed in Escherichia coli strains YH090 and YH091 [Yang 2012]
Purification in Cupriavidus necator: Ni Sepharose column chromatography [Lindenkamp 2012]
Names used in Cupriavidus necator: PCT [Lindenkamp 2012, Yang 2012, Volodina 2014]; propionate-CoA transferase [Yang 2012]; propionate CoA-transferase [Volodina 2014]

Protein in Megasphaera elsdenii: studied in [Luo 2016]; A0A140JTF0 [Kataoka 2017]
Natural substrates and products in Megasphaera elsdenii: acetyl-CoA + propanoate -> acetate + propanoyl-CoA [Luo 2016, Kataoka 2017]
Substrates and products in Megasphaera elsdenii: acetyl-CoA + glycolate -> acetate + glycolyl-CoA [Kataoka 2017]; acetyl-CoA + isobutyrate -> acetate + isobutanoyl-CoA [Kataoka 2017]; acetyl-CoA + lactate -> acetate + lactoyl-CoA [Kataoka 2017]; although propionate is a natural substrate for Pct, Pct is active toward several short-chain organic acids such as isobutyrate, glycolate, and lactate [Kataoka 2017]
Cofactors in Megasphaera elsdenii: acetyl-CoA [Kataoka 2017]
Variants in Megasphaera elsdenii: a platform pathway for the production of widely used industrial chemicals, 1,3-diols, is engineered in Escherichia coli strain BW25113 F'. The pathway is designed by modifying the previously reported (R)-1,3-butanediol synthetic pathway to consist of pct (propionate CoA-transferase) from Megasphaera elsdenii, bktB (thiolase), phaB (NADPH-dependent acetoacetyl-CoA reductase) from Ralstonia eutropha, bld (butyraldehyde dehydrogenase) from Clostridium saccharoperbutylacetonicum, and the endogenous alcohol dehydrogenase(s) of Escherichia coli. The recombinant Escherichia coli strains produce 1,3-pentanediol, 4-methyl-1,3-pentanediol, and 1,2,4-butanetriol, together with 1,3-butanediol, from mixtures of glucose and propionate, isobutyrate, and glycolate, respectively, in shake flask cultures. Production of 1,3-pentanediol [Kataoka 2017]
Cloning in Megasphaera elsdenii: expressed in Escherichia coli BL21(DE3) cells [Luo 2016]; gene pct, recombinant coexpression with genes bktB, phaB, and bld under the control of the IPTG-inducible PA1lacO-1 promoter in Escherichia coli strain BW25113 F' [Kataoka 2017]
Application in Megasphaera elsdenii: synthesis (a platform pathway for the production of widely used industrial chemicals 1,3-diols, e.g. 1,3-pentanediol, is engineered in Escherichia coli. The pathway is designed by modifying the previously reported (R)-1,3-butanediol synthetic pathway to consist of pct (propionate CoA-transferase) from Megasphaera elsdenii, bktB (thiolase), phaB (NADPH-dependent acetoacetyl-CoA reductase) from Ralstonia eutropha, bld (butyraldehyde dehydrogenase) from Clostridium saccharoperbutylacetonicum, and the endogenous alcohol dehydrogenase(s) of Escherichia coli. The recombinant Escherichia coli strains produce 1,3-pentanediol, 4-methyl-1,3-pentanediol, and 1,2,4-butanetriol, together with 1,3-butanediol, from mixtures of glucose and propionate, isobutyrate, and glycolate, respectively, in shake flask cultures) [Kataoka 2017]
Names used in Megasphaera elsdenii: PCT [Luo 2016, Kataoka 2017]; propionate CoA-transferase [Luo 2016]

Protein in Cupriavidus necator H16 / ATCC 23440 / NCIB 10442 / S-10-1: studied in [Lindenkamp 2012, Volodina 2014]
Natural substrates and products in Cupriavidus necator H16 / ATCC 23440 / NCIB 10442 / S-10-1: acetate + propanoyl-CoA -> acetyl-CoA + propanoate [Lindenkamp 2012]; acetyl-CoA + propanoate -> acetate + propanoyl-CoA (100% activity) [Volodina 2014]
Substrates and products in Cupriavidus necator H16 / ATCC 23440 / NCIB 10442 / S-10-1: 3-hydroxybutyrate + acetyl-CoA -> acetate + 3-hydroxybutanoyl-CoA (75% activity compared to propionate) [Lindenkamp 2012]; 3-hydroxypropanoate + acetyl-CoA -> acetate + 3-hydroxypropanoyl-CoA (80% activity compared to propionate) [Lindenkamp 2012]; 4-hydroxybutyrate + acetyl-CoA -> acetate + 4-hydroxybutanoyl-CoA (19% activity compared to propionate) [Lindenkamp 2012]; succinate + acetyl-CoA -> acetate + succinyl-CoA (48% activity compared to propionate) [Lindenkamp 2012]; acetyl-CoA + 3-hydroxybutyrate -> acetate + 3-hydroxybutyryl-CoA [Volodina 2014]; acetyl-CoA + acetoacetate -> acetate + acetoacetyl-CoA [Volodina 2014]; acetyl-CoA + acrylate -> acetate + acryloyl-CoA [Volodina 2014]; no activity with acetyl-CoA and formiate, acetoacetate, bromopropionate, glycine, pyruvate, 2-hydroxybutyrate, malonate, fumarate, itaconate, beta-alanine, gamma-aminobutyrate, levulate, glutarate or adipate as potential CoA acceptor. No activity with isovaleryl-CoA as CoA donor [Volodina 2014]

Protein in Propionibacterium freudenreichii: Propionibacterium freudenreichii subsp. shermanii [Wang 2015]
Natural substrates and products in Propionibacterium freudenreichii: propionyl-CoA + succinate -> propanoate + succinoyl-CoA [Wang 2015]
Subunits in Propionibacterium freudenreichii: x * 56000, SDS-PAGE [Wang 2015]; x * 55700, calculated from amino acid sequence [Wang 2015]
Molecular weight in Propionibacterium freudenreichii: 55700 Da [Wang 2015]; 56000 Da (x * 56000, SDS-PAGE) [Wang 2015]
Cloning in Propionibacterium freudenreichii: expressed in Escherichia coli DH5alpha cells [Wang 2015]
Names used in Propionibacterium freudenreichii: CoAT [Wang 2015]; propionyl-CoA:succinate CoA transferase [Wang 2015]

Protein in Anaerotignum propionicum JCM 1430: studied in [Han 2011]
Natural substrates and products in Anaerotignum propionicum JCM 1430: acetyl-CoA + propanoate -> acetate + propanoyl-CoA [Han 2011]
Substrates and products in Anaerotignum propionicum JCM 1430: acetyl-CoA + 2-hydroxybutyrate -> acetate + 2-hydroxybutyryl-CoA [Han 2011]; acetyl-CoA + 3-hydroxybutyrate -> acetate + 3-hydroxybutyryl-CoA [Han 2011]; acetyl-CoA + 3-hydroxypropionate -> acetate + 3-hydroxypropionyl-CoA [Han 2011]; acetyl-CoA + 3-mercaptopropionate -> acetate + 3-mercaptopropionyl-CoA [Han 2011]

Protein in Clostridium kluyveri: studied in [Stadtman 1952]
Substrates and products in Clostridium kluyveri: acetyl-CoA + propanoate <=> acetate + propanoyl-CoA [Stadtman 1952]

Protein in Aspergillus nidulans: studied in [Brock 2004]
Substrates and products in Aspergillus nidulans: propionyl-CoA + acetate -> propanoate + acetyl-CoA [Brock 2004]

Protein in uncultured bacterium: studied in [Li 2013]
Names used in uncultured bacterium: PCT [Li 2013]

Protein in Propionibacterium freudenreichii DSM 4902: Propionibacterium freudenreichii subsp. shermanii [Wang 2015]
Natural substrates and products in Propionibacterium freudenreichii DSM 4902: propionyl-CoA + succinate -> propanoate + succinoyl-CoA [Wang 2015]

References:
[Schweiger 1984] Schweiger, G.; Buckel, W. On the dehydration of (R)-lactate in the fermentation of alanine to propionate by Clostridium propionicum (1984), FEBS Lett., 171, 79-84.
[Stadtman 1952] Stadtman, E.R. Acyl-coenzyme A synthesis by phosphotransacetylase and coenzyme A-transphorase (1952), Fed. Proc., 11, 291.
[Selmer 2002] Selmer, T.; Willanzheimer, A.; Hetzel, M. Propionate CoA-transferase from Clostridium propionicum. Cloning of gene and identification of glutamate 324 at the active site (2002), Eur. J. Biochem., 269, 372-380.
[Brock 2004] Brock, M.; Buckel, W. On the mechanism of action of the antifungal agent propionate (2004), Eur. J. Biochem., 271, 3227-3241.
[Rajashekhara 2006] Rajashekhara, E.; Hosoda, A.; Sode, K.; Ikenaga, H.; Watanabe, K. Volatile fatty acid-sensing system involving coenzyme-A transferase (2006), Biotechnol. Prog., 22, 334-337.
[Sode 2008] Sode, K.; Tsugawa, W.; Aoyagi, M.; Rajashekhara, E.; Watanabe, K. Propionate sensor using coenzyme-A transferase and acyl-CoA oxidase (2008), Protein Pept. Lett., 15, 779-781.
[Yang 2010] Yang, T.H.; Kim, T.W.; Kang, H.O.; Lee, S.H.; Lee, E.J.; Lim, S.C.; Oh, S.O.; Song, A.J.; Park, S.J.; Lee, S.Y. Biosynthesis of polylactic acid and its copolymers using evolved propionate CoA transferase and PHA synthase (2010), Biotechnol. Bioeng., 105, 150-160.
[Jung 2010] Jung, Y.K.; Kim, T.Y.; Park, S.J.; Lee, S.Y. Metabolic engineering of Escherichia coli for the production of polylactic acid and its copolymers (2010), Biotechnol. Bioeng., 105, 161-171.
[Han 2011] Han, X.; Satoh, Y.; Satoh, T.; Matsumoto, K.; Kakuchi, T.; Taguchi, S.; Dairi, T.; Munekata, M.; Tajima, K. Chemo-enzymatic synthesis of polyhydroxyalkanoate (PHA) incorporating 2-hydroxybutyrate by wild-type class I PHA synthase from Ralstonia eutropha (2011), Appl. Microbiol. Biotechnol., 92, 509-517.
[Lindenkamp 2012] Lindenkamp, N.; Schuermann, M.; Steinbuechel, A. A propionate CoA-transferase of Ralstonia eutropha H16 with broad substrate specificity catalyzing the CoA thioester formation of various carboxylic acids (2012), Appl. Microbiol. Biotechnol., 97, 7699-7709.
[Yang 2012] Yang, Y.H.; Brigham, C.J.; Song, E.; Jeon, J.M.; Rha, C.K.; Sinskey, A.J. Biosynthesis of poly(3-hydroxybutyrate-co-3-hydroxyvalerate) containing a predominant amount of 3-hydroxyvalerate by engineered Escherichia coli expressing propionate-CoA transferase (2012), J. Appl. Microbiol., 113, 815-823.
[Li 2013] Li, Y.F.; Wei, S.; Yu, Z. Feedstocks affect the diversity and distribution of propionate coa-transferase genes (pct) in anaerobic digesters (2013), Microb. Ecol., 66, 351-362.
[Park 2013] Park, S.J.; Kang, K.H.; Lee, H.; Park, A.R.; Yang, J.E.; Oh, Y.H.; Song, B.K.; Jegal, J.; Lee, S.H.; Lee, S.Y. Propionyl-CoA dependent biosynthesis of 2-hydroxybutyrate containing polyhydroxyalkanoates in metabolically engineered Escherichia coli (2013), J. Biotechnol., 165, 93-98.
[Volodina 2014] Volodina, E.; Schuermann, M.; Lindenkamp, N.; Steinbuechel, A. Characterization of propionate CoA-transferase from Ralstonia eutropha H16 (2014), Appl. Microbiol. Biotechnol., 98, 3579-3589.
[Wang 2015] Wang, Z.; Ammar, E.M.; Zhang, A.; Wang, L.; Lin, M.; Yang, S.T. Engineering Propionibacterium freudenreichii subsp. shermanii for enhanced propionic acid fermentation: effects of overexpressing propionyl-CoA:succinate CoA transferase (2015), Metab. Eng., 27, 46-56.
[Luo 2016] Luo, H.; Zhou, D.; Liu, X.; Nie, Z.; Quiroga-Sanchez, D.L.; Chang, Y. Production of 3-hydroxypropionic acid via the propionyl-CoA pathway using recombinant Escherichia coli strains (2016), PLoS ONE, 11, e0156286.
[Kataoka 2017] Kataoka, N.; Vangnai, A.S.; Pongtharangkul, T.; Yakushi, T.; Matsushita, K. Production of 1,3-diols in Escherichia coli (2017), Biores. Technol., 245, 1538-1541 .